Pathway: stachyose biosynthesis
Organism: Pisum sativum (Garden pea) (Lathyrus oleraceus)

Class: Glycan metabolism

Sub-pathway: stachyose from raffinose
Step 1 of 1: Stachyose synthase, gene STS1, UniProt Q93XK2, EC 2.4.1.67
  alpha-D-galactosyl-(1->3)-1D-myo-inositol + raffinose = stachyose + myo-inositol [RHEA:20776] PMID:11675396
  Location: Cytoplasm
